Mesopore Controls the Responses of Blood Clot‐Immune Complex via Modulating Fibrin Network
Mesopore Controls the Responses of Blood Clot‐Immune Complex via Modulating Fibrin Network. Shiyu Wu, et al. Adv Sci (Weinh). 2022 Jan;9(3):2103608. PMC8787416, F8

Schematic figure of the underlying mechanisms of mesopore size regulating clot‐immune responses and the strategies to develop clot‐immune regulatory biomaterials. A) Mesopore size below 9 nm has little impact on fibrin formation and the following biological activities of cell. Mesopore size above 9 nm induces thinner fibers and smaller contact area with cells, which reduces inflammatory response via pathway of the cell adhesion‐cytoskeleton assembly‐inflammatory response. B) The development strategy diagram of clot‐immune regulatory materials by tuning fibrin network parameters including fiber thickness, fibrin porosity, density, mechanical strength, and degradation pattern.
